A KEGG ortholog group

This ortholog is sex comb on midleg-like protein 4.
KEGG ortholog K11466
Symbol: SCML4

[Genes in model organisms]
  Homo sapiens (human): SCML4
  Mus musculus (house mouse): Scml4
  Rattus norvegicus (rat): Scml4
